Pathway figure: Core gene regulatory network of IS based on PPI analysis
Paper: Differential analysis of long noncoding RNAs in peripheral blood mononuclear cells of patients with acute ischemic stroke from Baise, China: A pilot study. Bingru Chen, et al. Medicine (Baltimore). 2025 Oct 31;104(44). PMC12582679, F5
Text mining of the figure suggests these Homo sapiens genes: MTCP1, COL18A1, GNRH2, AKT1, BAD, MAPK1, FOXO4, STAT3, PRKAA1, TBC1D7

Caption: Core gene regulatory network of IS based on PPI analysis. In the figure, the 3 circles represent different gene sets: blue for MAPK pathway genes, yellow for PI3K-Akt pathway genes, and green for IS-related genes. IS = ischemic stroke, PPI = protein-protein interaction
